Type: protein
Organism: Homo sapiens

Curated causal relations that act on it:
UDP(3-) (small molecule) up-regulates the activity of [this protein] by chemical activation.
  Evidence (PMID 31160049; Homo sapiens, HEK-293A cell; Ligand-GPCR dataset): Here we systematically quantified ligand-induced interactions between 148 GPCRs and all 11 unique G alpha subunit C-termini. For each receptor, we probed chimeric G alpha subunit activation via a transforming growth factor-alpha (TGF alpha) shedding response in HEK293 cells lacking endogenous Gq/11- and G12/13- signaling.   We defined positive coupling if any member of the subfamily scored LogRAi ≥ -1 and negative coupling if all of the members scored LogRAi < -1 (Figure 3A-B). ROC analysis gives AUC = 0.78 (Figure S4A) when considering high-confidence known coupling data and suggested a threshold of LogRAi ≥ -1.0 for defining true couplings.   The score associated to this interaction has a LogRAi ≥ -1.0.

Regulated entity: P2RY6
Identifier: Q15077
Protein name: P2Y purinoceptor 6